Pathway figure: NTCP phosphorylation in regulating its membrane localization and functionality
Paper: Post-Translational Modifications of NTCP: A Regulatory Nexus for Bile Acid Transport and HBV Entry. Fei Yu, et al. Biomedicines. 2026 May;14(5). PMC13203779, F1

Caption: Schematic illustration of NTCP phosphorylation in regulating its membrane localization and functionality. The left panel (physiological state) depicts the stimulation of cAMP accumulation by postprandial increases in plasma BA concentrations. cAMP activates PP2B to dephosphorylate NTCP, while simultaneously engaging the PI3K/PKB pathway and downstream PKCζ (which facilitates trafficking) and PKCδ (which mediates transport via Rab4 activation). These processes collectively drive the translocation of dephosphorylated NTCP to the plasma membrane, where increased NTCP abundance enhances BA uptake but also raises susceptibility to HBV infection. The right panel (pathophysiological protective state) shows that, in conditions like acute cholestasis, high BA levels trigger intracellular Ca2+ signaling that activates cPKC. cPKC phosphorylates NTCP, promoting its internalization and vesicular recycling to reduce BA influx for hepatoprotection while simultaneously limiting HBV entry by decreasing surface NTCP levels. Additionally, the UPS degrades mature NTCP through the ERAD pathway. cAMP, cyclic adenosine monophosphate; PP2B, protein phosphatase 2B; PI3K, phosphoinositide 3-kinase; PKB, protein kinase B; PKCζ, protein kinase C zeta; PKCδ, protein kinase C delta; cPKC, conventional protein kinase C; UPS, ubiquitin–proteasome system; ERAD, endoplasmic reticulum-associated degradation
